Pathway figure: On metabolic reprogramming and tumor biology: A comprehensive survey of metabolism in breast cancer
Paper: On metabolic reprogramming and tumor biology: A comprehensive survey of metabolism in breast cancer. Judith Penkert, et al. Oncotarget. 2016 Oct 11;7(41):67626-67649. PMC5341901, F4
Possible Homo sapiens genes, matched automatically to the figure's text: ERBB2, MYC, GLS, FH, IDH2, HIF1A, IDH1

Caption: MYC pathway activation, glutaminolysis, and the oncometabolite 2HG stand in a functional relationship to each other and are associated with stem-like features in cancer cells. 2HG accumulation (Key factor 1) inhibits αKG-dependent dioxygenases, which results in stabilization of HIF1α and in extensive epigenetic alteration. These methylation-specific changes cause a block of cell differentiation and an increase in the expression of stem and progenitor cell markers. 2HG accumulation is often associated with MYC pathway activation (Key factor 2) in breast cancer cells. MYC maintains stem cell pluripotency and simultaneously influences major metabolic pathways implicated in overactive tumor cell metabolism, including mitochondrial biogenesis. MYC expression is affected by the interaction of ERα with ERBB2 and strongly influences glutamine metabolism by regulating glutaminase expression. A metabolic switch towards activated glutaminolysis is mediated by extracellular lactate uptake via MCT1, stabilizing HIF2α and transactivating MYC, which subsequently triggers the expression of glutamine transporter ASCT2 and of glutaminase (GLS). Glutaminolysis (Key factor 3) contributes to cancer cell metabolism by fueling OXPHOS through the replenishment of TCA cycle intermediates, supplying building blocks for proliferation, replenishing GSH pools for ROS-scavenging (which involves the xCT cystine/glutamate antiporter for cysteine acquisition and the generation of NADPH by malic enzyme to reduce GSSG back to GSH), coupling glutamine export with leucine-import (which mobilizes mTORC1 and stimulates ribosome biosynthesis), and promoting 2HG accumulation via its precursors glutamate and αKG. 2HG, 2-hydroxyglutarate; 3PG, 3-phosphoglycerate; AA, amino acids; Ac-CoA, acetyl coenzyme A; ASCT2, ASC amino-acid transporter 2; αKG, alpha-ketoglutarate; Cys, cysteine; Cys-Cys, cystine; ERα, estrogen receptor alpha; ERBB2, erb-b2 receptor tyrosine kinase 2; F1,6BP, fructose 1,6-bisphosphate; F6P, fructose 6-phosphate; FA synthesis, fatty acid synthesis; FH, fumarate hydratase; Fum, fumarate; G6P, glucose 6-phosphate; GDH, glutamate dehydrogenase; Glc, glucose; Gln, glutamine; GLS, glutaminase; Glu, glutamate; GLUT, glucose transporter; GSH, glutathione (reduced form); GSSG, glutathione disulfide (oxidized form); HIF1α, hypoxia-inducible factor 1-alpha; HIF2α, hypoxia-inducible factor 2-alpha; HK2, hexokinase 2; IDH1/2, isocitrate-dehydrogenase 1/2; IDH1/2 mut, isocitrate-dehydrogenase 1/2 mutant; Lac, lactose; LAT1, L-type amino acid transporter 1; LDH, lactate dehydrogenase; Leu, leucine; ME, malic enzyme; MCT1, monocarboxylate transporter 1; MCT4, monocarboxylate transporter 4; mTORC1, mechanistic target of rapamycin complex 1; NADP+/NADPH, nicotinamide adenine dinucleotide phosphate (oxidized and reduced form); OAA, oxaloacetate; PDH, pyruvate dehydrogenase; PEP, phosphoenolpyruvate; PFK2, phosphofructokinase 2; PKM2, pyruvate kinase isozyme M2; ROS, reactive oxygen species; SDH, succinate dehydrogenase; Succ, succinate; TCA, tricarboxylic acid cycle; xCT/SLC7A11, solute carrier family 7 (xc- system), member 11, cystine/glutamate transporter; Light yellow boxes, medical interventions.
